Organism: Streptococcus suis 05ZYH33
Source: RegPrecise 3
Regulator type: Transcription factor
Regulation mode: repressor
Size: 9 genes in 4 operons
Method: comparative genomics reconstruction; positions are relative to the first gene's start codon

Regulated operons:
- agaA-agaY. Site: ATATGGTTATAACCAGTT at -2 (score 5.8). Genes: agaA (SSU05_1259): N-acetylgalactosamine-6-phosphate deacetylase (EC 3.5.1.25); agaY (SSU05_1258): Tagatose 1,6-diphosphate aldolase (EC 4.1.2.40).
- agaS. Site: AACTGGTTATAACCAGAA at -68 (score 6). Genes: agaS (SSU05_0195): Predicted galactosamine-6-phosphate isomerase (EC 5.3.1.-).
- agaR. Site: TTGTGGTTATGTCCAGTA at -134 (score 5.2). Genes: agaR (SSU05_0448): N-acetylgalactosamine utilization transcriptional regulator AgaR, GntR family.
- bgaC-gadV-gadW-gadE-gadF. Site: TACTGGACATAACCACAA at -69 (score 5.2). Genes: bgaC (SSU05_0449): Beta-galactosidase (EC 3.2.1.23); gadV (SSU05_0450): Predicted galactosamine disaccharide-specific PTS, EIIB component (EC 2.7.1.69); gadW (SSU05_0451): Predicted galactosamine disaccharide-specific PTS, EIIC component (EC 2.7.1.69); gadE (SSU05_0452): Predicted galactosamine disaccharide-specific PTS, EIID component (EC 2.7.1.69); gadF (SSU05_0453): Predicted galactosamine disaccharide-specific PTS, EIIA component (EC 2.7.1.69).

Regulon: AgaR2 regulon
Biological process: N-acetylgalactosamine utilization
Effector: N-acetylgalactosamine
Regulator family: GntR/Others
Regulator locus tag: SSU05_0447
Regulog: AgaR2 - Streptococcaceae
